# TRAF2
Organism: Homo sapiens
Protein name: TNF receptor-associated factor 2

Ligands in cell-cell communication lists:
- TNF (Tumor necrosis factor): listed by Baccin 2019 (via LIANA), CellTalkDB, Cellinker (via LIANA), EMBRACE (via LIANA), LIANA consensus, LRdb, NicheNet v1, NicheNet v2, OmniPath ligrecextra, Qiao 2014, Ramilowski 2015, iTALK; literature supported; predicted; PMID 12887920, 30561431, 15485837, 19287455, 21822306, 23955153, 25134449, 19336568, 27098354, 18981220, 25911380, 17145710, 23612498
- TNFSF4 (Tumor necrosis factor ligand superfamily member 4): listed by Baccin 2019 (via LIANA), CellTalkDB, Cellinker (via LIANA), EMBRACE (via LIANA), LIANA consensus, LRdb, NicheNet v1, NicheNet v2, OmniPath ligrecextra, Ramilowski 2015, iTALK; literature supported; predicted; checkpoint; PMID 9418902, 16713569
- TNFSF9 (Tumor necrosis factor ligand superfamily member 9): listed by CellTalkDB, Cellinker (via LIANA), LIANA consensus, LRdb, NicheNet v1, NicheNet v2, OmniPath ligrecextra, Qiao 2014, Ramilowski 2015, iTALK; literature supported; predicted; checkpoint; PMID 9607925, 16713569
- GSTP1 (Glutathione S-transferase P): listed by CellTalkDB, LIANA consensus, LRdb, NicheNet v1, NicheNet v2, OmniPath ligrecextra, Ramilowski 2015, iTALK; literature supported; stimulation; PMID 16636664, 25241761, 24457959, 17145710
- EXOC3-AS1 (Uncharacterized protein EXOC3-AS1): listed by LRdb, NicheNet v2, OmniPath ligrecextra; PMID 16189514, 25416956
- C5orf55: listed by Ramilowski 2015, iTALK; literature supported
- FADD (FAS-associated death domain protein): listed by CellTalkDB, LIANA consensus; PMID 8565075
- TNFSF14 (Tumor necrosis factor ligand superfamily member 14): listed by NicheNet v1, Qiao 2014; predicted
- CALM1 (Calmodulin-1): listed by NicheNet v1; predicted
- CD40LG (CD40 ligand): listed by NicheNet v1; predicted
- CLEC11A (C-type lectin domain family 11 member A): listed by NicheNet v1; predicted
- LTA (Lymphotoxin-alpha): listed by NicheNet v1; predicted
- LTB (Lymphotoxin-beta): listed by NicheNet v1; predicted
- TNFRSF14 (Tumor necrosis factor receptor superfamily member 14): listed by NicheNet v2
- TNFSF10 (Tumor necrosis factor ligand superfamily member 10): listed by NicheNet v1; predicted
- TNFSF11 (Tumor necrosis factor ligand superfamily member 11): listed by NicheNet v1; predicted
- TNFSF12 (Tumor necrosis factor ligand superfamily member 12): listed by NicheNet v1; predicted
- TNFSF13B (Tumor necrosis factor ligand superfamily member 13B): listed by NicheNet v1; predicted
- WNT3 (Proto-oncogene Wnt-3): listed by NicheNet v1; predicted
- WNT3A (Protein Wnt-3a): listed by NicheNet v1; predicted